Organism: Homo sapiens

Regulation collected from pathway and interaction resources:
Signalling regulators without a cited paper, each activates [this gene product]: YY1 [Wang]
YY1 (Transcriptional repressor protein YY1) induces transcription of [this gene product] [ExTRI, NTNU.Curated, SIGNOR, TRRUST, DoRothEA confidence D; PMID 19720140]
hsa-miR-200a-3p targets the mRNA of [this gene product] [miRTarBase; PMID 20827281]
hsa-miR-203a-3p targets the mRNA of [this gene product] [miRTarBase; PMID 20827281]
hsa-miR-26a-5p targets the mRNA of [this gene product] [miRTarBase; PMID 20827281]

Intercellular roles and location: intracellular, transmembrane, transmembrane predicted

Target: GDAP1
Identifier: Q8TB36
Protein name: Ganglioside-induced differentiation-associated protein 1